WRKY63 regulon
Arabidopsis thaliana, ATRM (Arabidopsis Transcriptional Regulatory Map)

Regulator gene: AT1G66600, ABA overly sensitive mutant 3

Repressed targets (1):
- PR1 (AT2G14610), pathogenesis-related protein 1: PMID 18776063
